SCNN1A: pathway-derived functional interactions
Reactome functional interaction network. Organism: Homo sapiens.

- SCNN1A is acted on by [activation] WNK1, WNK2, WNK3, WNK4.
- SCNN1A is acted on by [catalysis] NEDD4L, RAF1, SGK1, SGK2, SGK3, TSC22D3, WWP1.
- SCNN1A is functionally linked, without direction, to [same complex] SCNN1B, SCNN1G.
- SCNN1A is functionally linked, without direction, to [shared input] RPS27A, UBA52, UBB, UBC.